IL33
Organism: Homo sapiens

Complexes listed under this subunit:
IL33-IL1RL1 decoy complex: IL33, IL1RL1 [ComplexPortal, PDB; PMID 27091974, 14755292, 23980170, 27640624; PDB:4kc3]